FTO: innate immunity interactions
Curated in InnateDB. Organism: Homo sapiens.

ZMAT3 interacts with FTO (physical association). anti tag coimmunoprecipitation, epithelial cell, embryonic kidney cell line, PMID 26186194